Relations of Homo sapiens ACTG1P17 in Comparative Toxicogenomics Database, through Pathway Commons

ACTG1P17 is affected by S-(1,2-dichlorovinyl)-L-cysteine [PMID 35811015]; bisphenol A [PMID 31601247].